Organism: Prochlorococcus marinus (strain MIT 9215)

Sub-pathway: L-threonine from L-aspartate
Step 4 of 5: Homoserine kinase, gene thrB (P9215_06771), UniProt A8G3W1, EC 2.7.1.39
  L-homoserine + ATP = O-phospho-L-homoserine + ADP + H(+) [RHEA:13985]
  Location: Cytoplasm
  Function: Catalyzes the ATP-dependent phosphorylation of L-homoserine to L-homoserine phosphate.
  Evidence for the pathway: by sequence model

Pathway: L-threonine biosynthesis (amino-acid biosynthesis) in Prochlorococcus marinus (strain MIT 9215).
